MNXR123158: reaction in the MetaNetX namespace

Reaction: DNA containing a recognition site + H2O = DNA cleaved at recognition site
Not balanced or not checked.
Compounds:
- DNA containing a recognition site (MNXM11425; metacycM:DNA-With-Recognition-Site)
- H2O (WATER; mnx:WATER), H2O, charge 0, SMILES [H]O[H]
- DNA cleaved at recognition site (MNXM17358; metacycM:DNA-Cleaved-Recognition-Site)
EC numbers: 3.1.21; 3.1.21.-

The same reaction in each source database:
- MetaCyc RXN0-2942: DNA containing a recognition site + H2O => DNA cleaved at recognition site
- ModelSEED rxn43372: H2O + DNA-With-Recognition-Site = DNA-Cleaved-Recognition-Site
